Striated Muscle Contraction

Organism: Homo sapiens
Source: Reactome R-HSA-390522; GO: muscle filament sliding (GO:0030049)

Parent pathway: Muscle contraction

Striated muscle contraction is a process whereby force is generated within striated muscle tissue, resulting in a change in muscle geometry, or in short, increased force being exerted on the tendons. Force generation involves a chemo-mechanical energy conversion step that is carried out by the actin/myosin complex activity, which generates force through ATP hydrolysis. Striated muscle is a type of muscle composed of myofibrils, containing repeating units called sarcomeres, in which the contractile myofibrils are arranged in parallel to the axis of the cell, resulting in transverse or oblique striations observable at the level of the light microscope.
Here striated muscle contraction is represented on the basis of calcium binding to the troponin complex, which exposes the active sites of actin. Once the active sites of actin are exposed, the myosin complex bound to ADP can bind actin and the myosin head can pivot, pulling the thin actin and thick myosin filaments past one another. Once the myosin head pivots, ADP is ejected, a fresh ATP can be bound and the energy from the hydrolysis of ATP to ADP is channeled into kinetic energy by resetting the myosin head. With repeated rounds of this cycle the sarcomere containing the thin and thick filaments effectively shortens, forming the basis of muscle contraction.
References, PMID: 15173217, 13165697, 15173218, 13175187

Steps in order:

1. Calcium Binds Troponin-C
Troponin (Tn) is the central regulatory protein of striated muscle contraction. Tn consists of three components: troponin I (TNNI3; the inhibitor of actomyosin ATPase), Tn-T (which contains the binding site for tropomyosin) and troponin C (TNNC1, Tn-C). The binding of calcium to TNNC1 abolishes the inhibitory action of Tn on actin filaments. At the start of the striated muscle contraction cycle, a myosin head lacking a bound nucleotide is locked tightly onto an actin filament in a rigor conformation. TNNC1 binds four calcium ions. In an actively contracting muscle this state is very short-lived, being rapidly terminated by the binding of a molecule of ATP.
Inputs: 4 Ca2+ + Inactive Sarcomere Protein Complex
Outputs: Calcium Bound Sarcomere Protein Complex
Location: cytosol
Where:
  Inactive Sarcomere Protein Complex = complex of Thin Filament, Myosin Complex, Z Disk Complex, M Disk Complex
  Thin Filament = complex of Tropomyosin, Troponin Complex, NEB, Tropomodulin, alpha Actin Chain, DMD
  Tropomyosin = any of TPM1, TPM3, TPM4, TPM2
  Troponin Complex = complex of Troponin I, Troponin T, Troponin C
  Troponin I = any of TNNI3, TNNI2, TNNI1
  Troponin T = any of TNNT2, TNNT3, TNNT1
  Troponin C = any of TNNC2, TNNC1
  Tropomodulin = any of TMOD1, TMOD2, TMOD4, Tmod3
  Myosin Complex = complex of 2 Myosin heavy chain, 4 Myosin Light Chain
  Myosin heavy chain = any of MYH3, MYH6, MYH8
  Myosin Light Chain = any of MYL1, MYL3, MYL4, MYL2
  Z Disk Complex = complex of VIM, TTN, Alpha-actinin, TCAP, DES
  Alpha-actinin = any of ACTN2, ACTN3
  M Disk Complex = complex of Myosin-binding protein C, TTN
  Myosin-binding protein C = any of MYBPC3, MYBPC2, MYBPC1
  Calcium Bound Sarcomere Protein Complex = complex of Thin Filament With Troponin Bound Calcium, Myosin Complex, Z Disk Complex, M Disk Complex
  Thin Filament With Troponin Bound Calcium = complex of Tropomyosin, Calcium:Troponin Complex, NEB, Tropomodulin, alpha Actin Chain, DMD
  Calcium:Troponin Complex = complex of Troponin C:Calcium Complex, Troponin I, Troponin T
  Troponin C:Calcium Complex = complex of 4 Ca2+, Troponin C
References, PMID: 10747208
Followed by: step 2

2. Myosin Binds ATP
A molecule of ATP binds to the large cleft on the side of the myosin head farthest from the actin filament and immediately causes a slight change in the conformation of the domains that make up the actin-binding site. This reduces the affinity of the myosin head for actin and allows it to move along the filament.
Inputs: Calcium Bound Sarcomere Protein Complex + 2 ATP
Outputs: ATP:Calcium Bound Sarcomere Protein Complex
Location: cytosol
Where:
  ATP:Calcium Bound Sarcomere Protein Complex = complex of Thin Filament With Troponin Bound Calcium, Z Disk Complex, ATP Bound Myosin Complex, M Disk Complex
  ATP Bound Myosin Complex = complex of 2 Myosin heavy chain, 4 Myosin Light Chain, 2 ATP
References, PMID: 10747208
Followed by: step 3

3. ATP Hydrolysis By Myosin
The cleft closes like a clam shell around the ATP molecule, triggering a large shape change that causes the myosin head to release actin and be displaced along the actin filament by a distance of about 5 nm. Hydrolysis of ATP occurs, but the ADP remains tightly bound to the protein.
Inputs: ATP:Calcium Bound Sarcomere Protein Complex
Outputs: 2 Pi + ADP:Calcium Bound Sarcomere Protein Complex
Location: cytosol
Catalyst: Myosin Complex, myosin phosphatase activity (active unit: Myosin heavy chain) (EC 3.1.3.16)
Where:
  ADP:Calcium Bound Sarcomere Protein Complex = complex of Thin Filament With Troponin Bound Calcium, Z Disk Complex, ADP Bound Myosin Complex, M Disk Complex
  ADP Bound Myosin Complex = complex of 2 ADP, 2 Myosin heavy chain, 4 Myosin Light Chain
References, PMID: 10747208
Followed by: step 4

4. Release Of ADP From Myosin
The weak binding of the myosin head to the new site on the actin filament causes release of the inorganic phosphate produced by ATP hydrolysis, concomitantly with the tight binding of the head to actin. This release triggers the power stroke, a force-generating change in the shape during which the head regains its original conformation. In the course of the power stroke, the head loses its bound ADP, thereby returning to the start of a new cycle.
Inputs: ADP:Calcium Bound Sarcomere Protein Complex
Outputs: 2 ADP + Calcium Bound Sarcomere Protein Complex
Location: cytosol
References, PMID: 10747208
Followed by: step 2

Participating genes (34): ACTN2, ACTN3, DES, DMD, MYBPC1, MYBPC2, MYBPC3, MYH3, MYH6, MYH8, MYL1, MYL2, MYL3, MYL4, NEB, TCAP, TMOD1, TMOD2, TMOD3, TMOD4, TNNC1, TNNC2, TNNI1, TNNI2, TNNI3, TNNT1, TNNT2, TNNT3, TPM1, TPM2, TPM3, TPM4, TTN, VIM